# muscarinic toxin 7
Type: peptide

Targets:
- M1 receptor [CHRM1] (allosteric modulator, negative; pKi 11.0-11.1; human; PMID 16439611, 10799315, 11015294)
- M2 receptor [CHRM2] (antagonist, non-selective; pKi 5.0; human; PMID 10799315)
- M3 receptor [CHRM3] (antagonist, non-selective; pKi 5.0; human; PMID 10799315)
- M4 receptor [CHRM4] (antagonist, non-selective; pKi 5.0; human; PMID 10799315)
- M5 receptor [CHRM5] (antagonist, non-selective; pKi 5.0; human; PMID 10799315)